vapb (ZFIN:ZDB-GENE-030131-2348)
Organism: Danio rerio
Type: Gene Ontology causal activity model

Annotated activities:
- vapb acts causally upstream of or within swimming behavior [mutant phenotype: PMID 23446633]
- vapb acts causally upstream of or within regulation of heart contraction [mutant phenotype: PMID 29879376]